Curated chemical-gene interactions, Comparative Toxicogenomics Database (part 2 of 3)
Organism: Homo sapiens

- the compound inhibits the reaction [tetrachlorodian results in increased expression of FOS mRNA] (PMID 36190352)
- the compound inhibits the reaction [tetrachlorodian results in increased expression of FOS protein] (PMID 33582643)
- the compound inhibits the reaction [arsenite results in increased phosphorylation of FOXO1 protein] (PMID 24024143)
- the compound inhibits the reaction [Copper affects the localization of FOXO1 protein] (PMID 16973122)
- the compound inhibits the reaction [Copper results in increased phosphorylation of FOXO1 protein] (PMID 16973122)
- the compound inhibits the reaction [Copper Sulfate affects the localization of FOXO1 protein] (PMID 16973122)
- the compound inhibits the reaction [Copper Sulfate results in increased phosphorylation of FOXO1 protein] (PMID 16973122)
- the compound inhibits the reaction [Doxorubicin results in increased phosphorylation of FOXO1 protein] (PMID 17935137)
- the compound inhibits the reaction [Etoposide results in increased phosphorylation of FOXO1 protein] (PMID 17935137)
- the compound inhibits the reaction [INS protein results in increased expression of FOXO1 protein modified form] (PMID 20936651)
- the compound inhibits the reaction [Zinc affects the localization of FOXO1 protein] (PMID 16973122)
- the compound inhibits the reaction [Zinc results in increased phosphorylation of FOXO1 protein] (PMID 16973122)
- the compound inhibits the reaction [Zinc Sulfate affects the localization of FOXO1 protein] (PMID 16973122)
- the compound inhibits the reaction [Zinc Sulfate results in increased phosphorylation of FOXO1 protein] (PMID 16973122)
- the compound inhibits the reaction [arsenite results in increased phosphorylation of FOXO3 protein] (PMID 24024143)
- the compound inhibits the reaction [Cadmium Chloride results in decreased activity of FOXO3 protein] (PMID 23673518)
- the compound inhibits the reaction [Cadmium Chloride results in increased phosphorylation of FOXO3 protein] (PMID 23673518)
- the compound inhibits the reaction [Doxorubicin results in increased phosphorylation of FOXO3 protein] (PMID 17935137)
- the compound inhibits the reaction [Etoposide results in increased phosphorylation of FOXO3 protein] (PMID 17935137)
- the compound inhibits the reaction [INS protein results in increased expression of FOXO3 protein modified form] (PMID 20936651)
- the compound inhibits the reaction [Copper results in increased phosphorylation of FOXO4 protein] (PMID 16973122)
- the compound inhibits the reaction [Copper Sulfate results in increased phosphorylation of FOXO4 protein] (PMID 16973122)
- the compound inhibits the reaction [Zinc results in increased phosphorylation of FOXO4 protein] (PMID 16973122)
- the compound inhibits the reaction [Zinc Sulfate results in increased phosphorylation of FOXO4 protein] (PMID 16973122)
- the compound inhibits the reaction [2-tert-butylhydroquinone results in increased expression of FTH1 mRNA] (PMID 23829535)
- the compound inhibits the reaction [INS protein results in decreased expression of G6PC1 mRNA] (PMID 24535192)
- the compound inhibits the reaction [formononetin promotes the reaction [Hydrogen Peroxide results in increased expression of GCLM mRNA]] (PMID 34077701)
- the compound inhibits the reaction [tetrachlorodian results in increased expression of GPER1 mRNA] (PMID 36190352)
- the compound inhibits the reaction [sphingosine 1-phosphate inhibits the reaction [beta-N-methylamino-L-alanine results in increased expression of GSK3A protein]] (PMID 25769802)
- the compound affects the reaction [sphingosine 1-phosphate affects the reaction [beta-N-methylamino-L-alanine results in increased expression of GSK3B protein]] (PMID 25769802)
- the compound inhibits the reaction [Bortezomib results in decreased activity of and results in increased phosphorylation of GSK3B protein] (PMID 24085292)
- the compound inhibits the reaction [Estradiol results in increased phosphorylation of GSK3B protein] (PMID 16076840)
- the compound inhibits the reaction [Liraglutide inhibits the reaction [Hydrogen Peroxide results in decreased phosphorylation of GSK3B protein]] (PMID 31173752)
- the compound inhibits the reaction [sodium arsenite results in increased phosphorylation of and results in increased activity of GSK3B protein] (PMID 12614848)
- the compound inhibits the reaction [Zinc results in increased phosphorylation of GSK3B protein] (PMID 17513037)
- the compound inhibits the reaction [4-(N-methyl-N-nitrosamino)-1-(3-pyridyl)-1-butanone results in increased expression of H2AX protein] (PMID 34784199)
- the compound inhibits the reaction [Decitabine results in increased expression of H2AX protein] (PMID 17991895)
- the compound promotes the reaction [Docetaxel results in increased expression of H2AX protein] (PMID 20878124)
- the compound promotes the reaction [Soil Pollutants results in increased phosphorylation of H2AX protein] (PMID 22409540)
- [the compound co-treated with U 0126] inhibits the reaction [IGF1 protein promotes the reaction [cobaltous chloride results in increased expression of HIF1A protein]] (PMID 16499871)
- the compound inhibits the reaction [4-hydroxyestradiol results in increased expression of HIF1A protein] (PMID 15050414)
- the compound inhibits the reaction [cobaltous chloride results in increased expression of HIF1A protein] (PMID 13679210)
- the compound inhibits the reaction [CR 3294 results in decreased expression of HIF1A protein] (PMID 18927491)
- the compound inhibits the reaction [[Dinoprostone binds to and results in increased activity of PTGER1 protein] which results in increased expression of HIF1A protein] (PMID 20335389)
- the compound inhibits the reaction [Oxygen deficiency results in increased expression of HIF1A mRNA] (PMID 11424089, 19640849)
- the compound inhibits the reaction [Oxygen deficiency results in increased expression of HIF1A protein] (PMID 20153296)
- the compound inhibits the reaction [sodium arsenite results in increased expression of HIF1A protein] (PMID 23968725)
- the compound inhibits the reaction [10-nitro-oleic acid results in increased expression of HMOX1 protein] (PMID 23845594)
- the compound inhibits the reaction [4-hydroxy-2-nonenal results in increased expression of HMOX1 protein] (PMID 23845594)
- the compound inhibits the reaction [Acrolein results in increased expression of HMOX1 mRNA] (PMID 18048804)
- the compound inhibits the reaction [formononetin promotes the reaction [Hydrogen Peroxide results in increased expression of HMOX1 mRNA]] (PMID 34077701)
- the compound inhibits the reaction [plumbagin results in increased expression of HMOX1 protein] (PMID 20028456)
- the compound inhibits the reaction [Oxygen deficiency results in increased expression of HSF1 mRNA] (PMID 11424089)
- the compound inhibits the reaction [Thapsigargin results in increased expression of HSPA5 mRNA] (PMID 19428936)
- the compound inhibits the reaction [Norepinephrine promotes the reaction [REL protein binds to ICAM1 promoter]] (PMID 23114885)
- the compound inhibits the reaction [[Vehicle Emissions analog co-treated with Poly I-C] results in increased expression of IFNB1 mRNA] (PMID 16399790)
- the compound inhibits the reaction [Ciprofloxacin inhibits the reaction [[IL1A protein co-treated with TNF protein co-treated with IFNG protein] results in increased abundance of Nitric Oxide]] (PMID 16968468)
- the compound promotes the reaction [[IFNG protein co-treated with IL1B protein co-treated with TNF protein] results in increased expression of NOS2 mRNA] (PMID 25352548)
- the compound inhibits the reaction [IGF1 protein results in increased activity of KCNH1 protein] (PMID 17520698)
- the compound inhibits the reaction [IGF1 protein results in increased activity of MAPK1 protein] (PMID 16499871)
- the compound inhibits the reaction [IGF1 protein results in increased activity of MAPK3 protein] (PMID 16499871)
- the compound inhibits the reaction [IGF1 protein results in increased activity of MTR protein] (PMID 14745455)
- the compound inhibits the reaction [IGF1 protein results in increased expression of MYCN protein] (PMID 12569580)
- the compound inhibits the reaction [IGF1 protein results in increased expression of ZNF143 protein] (PMID 20733350)
- the compound inhibits the reaction [IGF1 protein results in increased secretion of VEGFA protein] (PMID 16499871)
- the compound inhibits the reaction [IGF2 protein results in increased expression of STS mRNA] (PMID 24055520)
- the compound inhibits the reaction [N(6)-(3-iodobenzyl)-5'-N-methylcarboxamidoadenosine results in decreased expression of [IL12A protein binds to IL12B protein]] (PMID 16116186)
- the compound inhibits the reaction [IL1B protein results in increased activity of MMP12 protein] (PMID 16359550)
- the compound inhibits the reaction [IL1B protein results in increased expression of MMP12 mRNA] (PMID 16359550)
- [4'-hydroxywogonin co-treated with the compound] inhibits the reaction [IL6 protein results in increased expression of and results in increased secretion of VEGFA protein] (PMID 30217479)
- [4'-hydroxywogonin co-treated with the compound] inhibits the reaction [IL6 protein results in increased expression of VEGFA mRNA] (PMID 30217479)
- the compound inhibits the reaction [IL6 protein results in increased expression of and results in increased secretion of VEGFA protein] (PMID 30217479)
- the compound inhibits the reaction [IL6 protein results in increased expression of VEGFA mRNA] (PMID 30217479)
- [the compound co-treated with INS protein] inhibits the reaction [Glucose affects the localization of PDX1 protein] (PMID 11574405)
- the compound inhibits the reaction [INS protein results in decreased susceptibility to Coumaric Acids] (PMID 20015842)
- the compound inhibits the reaction [INS protein results in increased expression of IRS1 protein modified form] (PMID 20936651)
- the compound inhibits the reaction [INS protein results in increased expression of MAPK1 protein modified form] (PMID 20936651)
- the compound inhibits the reaction [INS protein results in increased expression of MAPK3 protein modified form] (PMID 20936651)
- the compound inhibits the reaction [INS protein results in increased expression of RPS6KB1 protein modified form] (PMID 20936651)
- the compound inhibits the reaction [manganese chloride affects the localization of and affects the activity of [ITGB3 protein binds to ITGAV protein]] (PMID 15213856)
- the compound inhibits the reaction [ITGB2 protein results in increased activity of RAP1A protein] (PMID 16963453)
- the compound inhibits the reaction [2-chloroethyl ethyl sulfide results in increased phosphorylation of LIG1 protein] (PMID 16700562)
- [bisindolylmaleimide I co-treated with the compound] inhibits the reaction [Zinc results in increased phosphorylation of MAPK1 protein] (PMID 20522546)
- KN 93 promotes the reaction [the compound inhibits the reaction [Zinc Sulfate results in increased phosphorylation of MAPK1 protein]] (PMID 15355987)
- the compound inhibits the reaction [anandamide results in increased phosphorylation of and results in increased activity of MAPK1 protein] (PMID 19477951)
- the compound inhibits the reaction [bis(4-oxyphenyl)sulfide results in increased phosphorylation of MAPK1 protein] (PMID 27880919)
- the compound inhibits the reaction [bisphenol AF results in increased phosphorylation of MAPK1 protein] (PMID 30590302)
- the compound inhibits the reaction [NTS protein results in increased phosphorylation of and results in increased activity of MAPK1 protein] (PMID 15177934)
- the compound inhibits the reaction [ON123300 results in increased phosphorylation of MAPK1 protein] (PMID 24568969)
- the compound inhibits the reaction [tetrachlorodian results in increased expression of MAPK1 mRNA] (PMID 36190352)
- the compound inhibits the reaction [tetrachlorodian results in increased phosphorylation of MAPK1 protein] (PMID 33582643)
- the compound inhibits the reaction [Zinc results in increased phosphorylation of MAPK1 protein] (PMID 20522546)
- the compound inhibits the reaction [Zinc Sulfate results in increased phosphorylation of MAPK1 protein] (PMID 15355987)
- the compound promotes the reaction [KN 93 inhibits the reaction [Zinc Sulfate results in increased phosphorylation of MAPK1 protein]] (PMID 15355987)
- the compound promotes the reaction [ochratoxin A results in increased phosphorylation of MAPK1 protein] (PMID 25002221)
- [bisindolylmaleimide I co-treated with the compound] inhibits the reaction [Zinc results in increased phosphorylation of MAPK3 protein] (PMID 20522546)
- KN 93 promotes the reaction [the compound inhibits the reaction [Zinc Sulfate results in increased phosphorylation of MAPK3 protein]] (PMID 15355987)
- the compound inhibits the reaction [anandamide results in increased phosphorylation of and results in increased activity of MAPK3 protein] (PMID 19477951)
- the compound inhibits the reaction [bis(4-oxyphenyl)sulfide results in increased phosphorylation of MAPK3 protein] (PMID 27880919)
- the compound inhibits the reaction [bisphenol AF results in increased phosphorylation of MAPK3 protein] (PMID 30590302)
- the compound inhibits the reaction [NTS protein results in increased phosphorylation of and results in increased activity of MAPK3 protein] (PMID 15177934)
- the compound inhibits the reaction [ON123300 results in increased phosphorylation of MAPK3 protein] (PMID 24568969)
- the compound inhibits the reaction [tetrachlorodian results in increased expression of MAPK3 mRNA] (PMID 36190352)
- the compound inhibits the reaction [tetrachlorodian results in increased phosphorylation of MAPK3 protein] (PMID 33582643)
- the compound inhibits the reaction [Zinc results in increased phosphorylation of MAPK3 protein] (PMID 20522546)
- the compound inhibits the reaction [Zinc Sulfate results in increased phosphorylation of MAPK3 protein] (PMID 15355987)
- the compound promotes the reaction [KN 93 inhibits the reaction [Zinc Sulfate results in increased phosphorylation of MAPK3 protein]] (PMID 15355987)
- the compound promotes the reaction [ochratoxin A results in increased phosphorylation of MAPK3 protein] (PMID 25002221)
- the compound inhibits the reaction [tetrachlorodian results in increased expression of MAPK6 mRNA] (PMID 36190352)
- the compound inhibits the reaction [tetrachlorodian results in increased expression of MAPK8 mRNA] (PMID 36190352)
- the compound inhibits the reaction [Liraglutide inhibits the reaction [Hydrogen Peroxide results in increased phosphorylation of MAPT protein]] (PMID 31173752)
- benzyloxycarbonylleucyl-leucyl-leucine aldehyde inhibits the reaction [the compound inhibits the reaction [[[sodium arsenite results in increased abundance of Arsenic] which co-treated with Benzo(a)pyrene] results in increased expression of MCL1 protein]] (PMID 32802178)
- MCL1 protein inhibits the reaction [the compound inhibits the reaction [[[ABT-737 co-treated with Benzo(a)pyrene] co-treated with [sodium arsenite results in increased abundance of Arsenic]] results in decreased cleavage of PARP1 protein]] (PMID 32802178)
- the compound inhibits the reaction [Leukotriene B4 results in increased expression of MCL1 protein] (PMID 15970427)
- the compound inhibits the reaction [[[sodium arsenite results in increased abundance of Arsenic] which co-treated with Benzo(a)pyrene] results in increased expression of MCL1 protein] (PMID 32802178)
- the compound inhibits the reaction [[[sodium arsenite results in increased abundance of Arsenic] which co-treated with Benzo(a)pyrene] results in increased stability of and results in decreased ubiquitination of MCL1 protein] (PMID 32802178)
- the compound promotes the reaction [Doxorubicin results in decreased expression of MCL1 protein] (PMID 17935137)
- the compound promotes the reaction [Etoposide results in decreased expression of MCL1 protein] (PMID 17935137)
- the compound promotes the reaction [Doxorubicin results in increased phosphorylation of MDM2 protein] (PMID 17935137)
- the compound promotes the reaction [Etoposide results in increased phosphorylation of MDM2 protein] (PMID 17935137)
- [the compound co-treated with Dehydroepiandrosterone] results in increased expression of MIR200A mRNA (PMID 25969534)
- the compound inhibits the reaction [Dehydroepiandrosterone results in increased expression of MIR21 mRNA] (PMID 25969534)
- the compound inhibits the reaction [fludioxonil results in increased expression of MIR21 mRNA] (PMID 23052036)
- the compound inhibits the reaction [N-(2,3-dichloro-4-hydroxyphenyl)-1-methylcyclohexanecarboxamide results in increased expression of MIR21 mRNA] (PMID 23052036)
- [the compound co-treated with Dehydroepiandrosterone] results in increased expression of MIR22 mRNA (PMID 25969534)
- the compound promotes the reaction [asiatic acid results in decreased expression of MMP1 mRNA] (PMID 38567545)
- the compound promotes the reaction [asiatic acid results in decreased expression of MMP1 protein] (PMID 38567545)
- brazilein promotes the reaction [the compound results in decreased expression of and results in decreased activity of MMP2 protein] (PMID 23707804)
- the compound promotes the reaction [brazilein results in decreased expression of and results in decreased activity of MMP2 protein] (PMID 23707804)
- the compound results in decreased expression of and results in decreased activity of MMP2 protein (PMID 23707804)
- the compound inhibits the reaction [fucoidan results in decreased expression of MMP9] (PMID 24333868)
- the compound inhibits the reaction [Tetradecanoylphorbol Acetate results in increased expression of and results in increased activity of MMP9 protein] (PMID 23288142)
- the compound promotes the reaction [ovatodiolide results in decreased activity of MMP9 protein] (PMID 22033475)
- the compound inhibits the reaction [N-Formylmethionine Leucyl-Phenylalanine results in increased secretion of MPO protein] (PMID 18987595)
- the compound inhibits the reaction [Capsaicin results in increased phosphorylation of MTOR protein] (PMID 19139269)
- the compound inhibits the reaction [[[sodium arsenite results in increased abundance of Arsenic] which co-treated with Benzo(a)pyrene] results in increased phosphorylation of MTOR protein] (PMID 32802178)
- the compound inhibits the reaction [Dopamine results in increased activity of MTR protein] (PMID 14745455)
- the compound inhibits the reaction [tetrachlorodian results in increased expression of MYC mRNA] (PMID 36190352)
- the compound inhibits the reaction [tetrachlorodian results in increased expression of MYC protein] (PMID 33582643)
- the compound inhibits the reaction [Phenylephrine results in increased phosphorylation of MYL7 protein] (PMID 15621049)
- the compound inhibits the reaction [Palmitic Acid results in increased expression of NCOA4 protein] (PMID 32283200)
- the compound inhibits the reaction [formononetin promotes the reaction [Hydrogen Peroxide affects the localization of NFE2L2 protein]] (PMID 34077701)
- the compound inhibits the reaction [Bortezomib results in increased degradation of NFKBIA protein] (PMID 24085292)
- the compound inhibits the reaction [Doxorubicin results in increased degradation of NFKBIA protein] (PMID 17935137)
- the compound inhibits the reaction [Etoposide results in increased degradation of NFKBIA protein] (PMID 17935137)
- the compound inhibits the reaction [evodiamine results in increased phosphorylation of and results in increased degradation of NFKBIA protein] (PMID 20005289)
- the compound inhibits the reaction [Hydrogen Peroxide results in increased phosphorylation of NFKBIA protein] (PMID 15142122)
- Fenofibrate inhibits the reaction [the compound results in decreased phosphorylation of NOS3 protein] (PMID 16442496)
- the compound inhibits the reaction [arsenite results in increased phosphorylation of and results in increased activity of NOS3 protein] (PMID 11788791)
- the compound inhibits the reaction [diallyl disulfide results in increased phosphorylation of NOS3 protein] (PMID 20229525)
- the compound inhibits the reaction [diallyl trisulfide results in increased phosphorylation of NOS3 protein] (PMID 20229525)
- the compound inhibits the reaction [Nifedipine promotes the reaction [[Hydrogen Peroxide co-treated with Simvastatin] results in increased phosphorylation of and results in increased expression of NOS3 protein]] (PMID 20562903)
- the compound inhibits the reaction [Progesterone promotes the reaction [Estradiol results in increased activity of NOS3 protein]] (PMID 15358673)
- the compound inhibits the reaction [Progesterone results in increased activity of NOS3 protein] (PMID 15358673)
- the compound inhibits the reaction [Progesterone results in increased phosphorylation of NOS3 protein] (PMID 18710710)
- the compound inhibits the reaction [Resveratrol results in increased phosphorylation of and results in increased activity of NOS3 protein] (PMID 18296501)
- the compound inhibits the reaction [Rosiglitazone inhibits the reaction [Glucose results in decreased phosphorylation of NOS3 protein]] (PMID 19767878)
- the compound inhibits the reaction [Rosiglitazone inhibits the reaction [[Glucose results in decreased phosphorylation of NOS3 protein] which results in increased abundance of Nitric Oxide]] (PMID 19767878)
- the compound inhibits the reaction [Simvastatin promotes the reaction [[Hydrogen Peroxide co-treated with Nifedipine] results in increased phosphorylation of and results in increased expression of NOS3 protein]] (PMID 20562903)
- the compound inhibits the reaction [[formononetin co-treated with Hydrogen Peroxide] results in increased expression of NQO1 mRNA] (PMID 34077701)
- the compound inhibits the reaction [plumbagin results in increased expression of NQO1 protein] (PMID 20028456)
- the compound inhibits the reaction [Estradiol results in increased activity of NR5A1 protein] (PMID 19549922)
- the compound inhibits the reaction [[[ABT-737 co-treated with Benzo(a)pyrene] co-treated with [sodium arsenite results in increased abundance of Arsenic]] results in decreased cleavage of PARP1 protein] (PMID 32802178)
- the compound promotes the reaction [demethoxycurcumin results in increased cleavage of PARP1 protein] (PMID 34291863)
- the compound promotes the reaction [Doxorubicin results in increased cleavage of PARP1 protein] (PMID 17935137)
- the compound promotes the reaction [Etoposide results in increased cleavage of PARP1 protein] (PMID 17935137)
- the compound promotes the reaction [sodium arsenite results in increased degradation of PARP1 protein] (PMID 12614848)
- the compound inhibits the reaction [Glucose affects the localization of PDX1 protein] (PMID 11574405, 9873045)
- the compound inhibits the reaction [Glucose results in increased phosphorylation of and results in increased activity of PDX1 protein] (PMID 9873045)
- the compound inhibits the reaction [tetrachlorodian results in increased expression of PDZK1 mRNA] (PMID 36190352)
- the compound inhibits the reaction [Sirolimus results in increased activity of PIK3CA protein] (PMID 16227402)
- the compound inhibits the reaction [nuciferine inhibits the reaction [[Glucose deficiency co-treated with Oxygen deficiency] results in decreased phosphorylation of PIK3R1 protein]] (PMID 38528077)
- the compound inhibits the reaction [nuciferine inhibits the reaction [[Glucose deficiency co-treated with Oxygen deficiency] results in decreased phosphorylation of PIK3R2 protein]] (PMID 38528077)
- the compound inhibits the reaction [nuciferine inhibits the reaction [[Glucose deficiency co-treated with Oxygen deficiency] results in decreased phosphorylation of PIK3R3 protein]] (PMID 38528077)
- the compound inhibits the reaction [Soil Pollutants results in increased expression of PPM1D protein] (PMID 22409540)
- the compound inhibits the reaction [Curcumin results in increased phosphorylation of PRKCD protein] (PMID 17171638)
- the compound inhibits the reaction [Oxygen deficiency results in increased activity of and results in increased localization of PRKCD protein] (PMID 11424089)
- the compound inhibits the reaction [PTEN protein results in increased susceptibility to Doxorubicin] (PMID 17935137)
- the compound inhibits the reaction [PTEN protein results in increased susceptibility to Etoposide] (PMID 17935137)
- the compound inhibits the reaction [tetrachlorodian results in decreased expression of PTEN mRNA] (PMID 36190352)
- the compound inhibits the reaction [[Dinoprostone binds to and results in increased activity of PTGER1 protein] which results in increased phosphorylation of RPS6 protein] (PMID 20335389)
- the compound inhibits the reaction [PTGS2 protein results in decreased susceptibility to Carboplatin] (PMID 18089846)
- the compound inhibits the reaction [sodium arsenite results in increased expression of PTGS2 protein] (PMID 23968725)
- the compound inhibits the reaction [Zinc results in increased expression of PTGS2 mRNA] (PMID 15980035)
- the compound inhibits the reaction [Zinc results in increased expression of PTGS2 protein] (PMID 15980035)
- Atropine inhibits the reaction [oxotremorine M inhibits the reaction [[the compound co-treated with lysophosphatidic acid] results in increased phosphorylation of PTK2 protein]] (PMID 10537051)
- Atropine inhibits the reaction [oxotremorine M inhibits the reaction [[the compound co-treated with oxophenylarsine] results in increased phosphorylation of PTK2 protein]] (PMID 10537051)
- Atropine inhibits the reaction [oxotremorine M promotes the reaction [[Tetradecanoylphorbol Acetate co-treated with the compound] results in increased phosphorylation of PTK2 protein]] (PMID 10537051)
- oxotremorine M inhibits the reaction [[the compound co-treated with lysophosphatidic acid] results in increased phosphorylation of PTK2 protein] (PMID 10537051)
- oxotremorine M inhibits the reaction [[the compound co-treated with oxophenylarsine] results in increased phosphorylation of PTK2 protein] (PMID 10537051)
- oxotremorine M promotes the reaction [[Tetradecanoylphorbol Acetate co-treated with the compound] results in increased phosphorylation of PTK2 protein] (PMID 10537051)
- [Pilocarpine co-treated with the compound] results in increased phosphorylation of PTK2 protein (PMID 10537051)
- [Tetradecanoylphorbol Acetate co-treated with the compound] results in increased phosphorylation of PTK2 protein (PMID 10537051)
- [the compound co-treated with lysophosphatidic acid] results in increased phosphorylation of PTK2 protein (PMID 10537051)
- [the compound co-treated with oxophenylarsine] results in increased phosphorylation of PTK2 protein (PMID 10537051)
- [the compound co-treated with Tetradecanoylphorbol Acetate] inhibits the reaction [oxotremorine M results in increased phosphorylation of PTK2 protein] (PMID 10537051)
- the compound inhibits the reaction [Testosterone results in increased phosphorylation of PTK2 protein] (PMID 16038899)
- Atropine inhibits the reaction [[oxotremorine M co-treated with the compound] inhibits the reaction [oxophenylarsine results in increased phosphorylation of PXN protein]] (PMID 10537051)
- [oxotremorine M co-treated with the compound] inhibits the reaction [oxophenylarsine results in increased phosphorylation of PXN protein] (PMID 10537051)

Compound: Wortmannin (MeSH D000077191)
